Reaction catalysed:
- a short-chain fatty acyl-CoA + H2O = a short-chain fatty acid + CoA + H(+)
Rhea reactions: a short-chain fatty acyl-CoA + H2O = a short-chain fatty acid + CoA + H(+) (RHEA:68180)

This is EC 3.1.2.18, ADP-dependent short-chain-acyl-CoA hydrolase.
Class: Hydrolases (EC 3.-.-.-) > Acting on ester bonds (EC 3.1.-.-) > Thiolester hydrolases (EC 3.1.2.-)
Comments:
- Requires ADP; inhibited by NADH.
- Maximum activity is shown with propanoyl-CoA.
